Hippo Signaling Pathway in Pancreas Development
Hippo Signaling Pathway in Pancreas Development. Yifan Wu, et al. Front Cell Dev Biol. 2021;9:663906. PMC8165189, F3

YAP acts as both a transcription activator and repressor with Notch signaling pathway during endocrine development. YAP may be suppressed at transcription level in endocrine progenitor cells.
